MNXR152586: cytochrome-c reductase (ubiquinol: 2 protons)

Reaction: 2 PMF (MNXM01) [side 1] + ubiquinol-2 (MNXM13204) [side 1] + 2 Cytochrome c3 (MNXM731953) [side 1] = 2 PMF (MNXM01) [side 2] + 2 H(+) (MNXM1) [side 1] + ubiquinone-2 (MNXM723089) [side 1] + 2 Cytochrome c2 (MNXM731962) [side 1]
Mass and charge balanced. Transport between compartments.
Compounds:
- PMF (MNXM01; mnx:PMF), H, charge 1, SMILES [H+]
- ubiquinol-2 (MNXM13204; chebi:167578), C19H28O4, charge 0, SMILES COC1=C(O)C(C)=C(C/C=C(\C)CCC=C(C)C)C(O)=C1OC
- Cytochrome c3 (MNXM731953; seedM:cpd00109), C42H42FeN8O8S2*4, charge -1, SMILES [*]NC(=O)[C@H](CSC(C)C1=C(C)C2=N/C1=C\C1=C(C)C(CCC(=O)[O-])=C3/C=C4\N=C(/C=C5/C(C)=C(C(C)SC[C@H](NC([*])=O)C(=O)N[*])/C(=C/2)N5[Fe+]N13)C(C)=C4CCC(=O)[O-])NC([*])=O
- H(+) (MNXM1; mnx:PROTON), H, charge 1, SMILES [H+]
- ubiquinone-2 (MNXM723089; chebi:46372), C19H26O4, charge 0, SMILES COC1=C(OC)C(=O)C(C/C=C(\C)CCC=C(C)C)=C(C)C1=O
- Cytochrome c2 (MNXM731962; seedM:cpd00110), C42H42FeN8O8S2*4, charge -2, SMILES [*]NC(=O)[C@H](CSC(C)C1=C(C)C2=N/C1=C\C1=C(C)C(CCC(=O)[O-])=C3/C=C4\N=C(/C=C5/C(C)=C(C(C)SC[C@H](NC([*])=O)C(=O)N[*])/C(=C/2)N5[Fe]N13)C(C)=C4CCC(=O)[O-])NC([*])=O

The same reaction in each source database:
- ModelSEED rxn10811 (cytochrome-c reductase (ubiquinol: 2 protons); CYO1a): 2 Cytochrome c3+ [outside] + QH2 [outside] = 2 H+ [inside] + 2 Cytochrome c2+ [outside] + Q [outside]
